Organism: Homo sapiens

Regulation collected from pathway and interaction resources:
1. MMP2 (72 kDa type IV collagenase) inhibits [this gene product] [HPRD, SIGNOR; PMID 9344465]
2. MMP9 (Matrix metalloproteinase-9) inhibits [this gene product] [HPRD, SIGNOR; PMID 9344465]
3. Small molecules without a cited paper, each acts on [this gene product]: 5743 [CancerDrugsDB]
4. Cleavage at Thr718 by MMP2 [SIGNOR; PMID 9344465]
5. Cleavage at Leu778 by MMP9 [SIGNOR; PMID 9344465]

Intercellular roles and location: ecm, ecm regulator, extracellular, secreted

Target: PZP
Identifier: P20742
Protein name: Pregnancy zone protein